Enzyme class EC 5.1.-.-: Isomerases > Racemases and epimerases

Members:

- EC 5.1.1.-: Acting on amino acids and derivatives
- EC 5.1.2.-: Acting on hydroxy acids and derivatives
- EC 5.1.3.-: Acting on carbohydrates and derivatives
- EC 5.1.99.-: Acting on other compounds
